# Suramin
KEGG compound C07974

## Properties
Formula: C51H40N6O23S6
Exact mass: 1296.0469
Mol weight: 1297.29

## Cross-references
CAS: 145-63-1
PubChem: 10175
PDB-CCD: SVR[PDBj]
NIKKAJI: J193.647F
